ACVRL1: innate immunity interactions
Curated in InnateDB. Organism: Homo sapiens.

- ACVRL1 interacts with CAV1 (physical association). coimmunoprecipitation, endothelial cell, microvascular endothelial cell line, PMID 18065769
- ACVRL1 interacts with TGFBR1 (physical association). anti tag coimmunoprecipitation, chondrocyte, PMID 18333754; affinity chromatography technology, PMID 8242742
- ACVRL1 interacts with TGFBR3 (physical association). anti tag coimmunoprecipitation, chondrocyte, PMID 18333754
- Complex of 6 interactors (physical association). cross-linking study, chondrocyte, PMID 18333754
- ENG interacts with ACVRL1 (physical association). anti tag coimmunoprecipitation, chondrocyte, PMID 18333754; anti tag coimmunoprecipitation, kidney cell line, PMID 16785228; coimmunoprecipitation, endothelial cell, umbilical vein endothelial cell line, PMID 16785228; anti tag coimmunoprecipitation, fibroblast, kidney, PMID 15702480; coimmunoprecipitation, PMID 10767348; affinity chromatography technology, PMID 15702480; anti bait coimmunoprecipitation, PMID 23868260
- NR1H2 interacts with ACVRL1 (physical association). coimmunoprecipitation, monocyte, peripheral blood, PMID 12393874; affinity chromatography technology, PMID 12393874
- Phosphorylation of ENG by ACVRL1 (phosphorylation reaction; ACVRL1 as enzyme, ENG as enzyme target). in-gel kinase assay, kidney cell line, PMID 16785228
- TGFBR2 interacts with ACVRL1 (physical association). anti tag coimmunoprecipitation, chondrocyte, PMID 18333754; coimmunoprecipitation, PMID 10187774; anti bait coimmunoprecipitation, PMID 23868260